Cycloheximide
Clarias batrachus, Comparative Toxicogenomics Database, MeSH D003513

Interactions in context:
- Cycloheximide inhibits the reaction [Thyroxine inhibits the reaction [Thiourea results in decreased activity of CS protein]] (PMID 12658717)
